Data on one enzyme class from the literature (BRENDA) (part 6 of 13)
Reaction: acyl-CoA + cholesterol = CoA + cholesterol ester

Ki:
- 0.00006 mM for (6R,9S,13S)-3-benzyl-9-(diphenylmethyl)-6-methyl-13-[(1S)-1-methylpentyl]-1-oxa-4,7,10-triazacyclotridecane-2,5,8,11-tetrone (isoform ACAT2, 37°C); Chlorocebus aethiops [Ohshiro 2009]
- 0.00009 mM for (6R,9S,13S)-3-benzyl-9-(diphenylmethyl)-6-methyl-13-[(1S)-1-methylpentyl]-1-oxa-4,7,10-triazacyclotridecane-2,5,8,11-tetrone (isoform ACAT1, 37°C); Chlorocebus aethiops [Ohshiro 2009]
- 0.0001 mM for (6S,9S,13S)-6-methyl-9-(4-methylbenzyl)-13-[(1S)-1-methylbutyl]-3-[(1S)-1-methylpropyl]-1-oxa-4,7,10-triazacyclotridecane-2,5,8,11-tetrone (isoform ACAT1, 37°C); Chlorocebus aethiops [Ohshiro 2009]
- 0.0001 mM for (6S,9S,13S)-9-(diphenylmethyl)-6-methyl-13-[(1S)-1-methylpentyl]-3-[(1R)-1-methylpropyl]-1-oxa-4,7,10-triazacyclotridecane-2,5,8,11-tetrone (isoform ACAT2, 37°C); Chlorocebus aethiops [Ohshiro 2009]
- 0.00015 mM for (6S,9S,13S)-9-(3-chlorobenzyl)-6-methyl-13-[(1S)-1-methylbutyl]-3-[(1S)-1-methylpropyl]-1-oxa-4,7,10-triazacyclotridecane-2,5,8,11-tetrone (isoform ACAT1, 37°C); Chlorocebus aethiops [Ohshiro 2009]
- 0.00025 mM for (6S,9S,13S)-6-methyl-13-[(1S)-1-methylnonyl]-3-[(1S)-1-methylpropyl]-9-(naphthalen-2-ylmethyl)-1-oxa-4,7,10-triazacyclotridecane-2,5,8,11-tetrone (isoform ACAT2, 37°C); Chlorocebus aethiops [Ohshiro 2009]
- 0.00027 mM for (6S,9S,13S)-9-(diphenylmethyl)-6-methyl-13-[(1S)-1-methylpentyl]-3-[(1S)-1-methylpropyl]-1-oxa-4,7,10-triazacyclotridecane-2,5,8,11-tetrone (isoform ACAT2, 37°C); Chlorocebus aethiops [Ohshiro 2009]
- 0.000378 mM for 2-[4-[2-(benzimidazol-2-ylthio)ethyl]piperazin-1-yl]-N-[2,4-bis(methylthio)-6-methyl-3-pyridyl]acetamide (inhibition is competitive with respect to oleoyl-coenzyme A); Homo sapiens [Ikenoya 2007]
- 0.001 mM for (6S,9S,13R)-9-(2-chlorobenzyl)-6-methyl-3-[(1S)-1-methylpropyl]-13-pentyl-1-oxa-4,7,10-triazacyclotridecane-2,5,8,11-tetrone (isoform ACAT1, 37°C); Chlorocebus aethiops [Ohshiro 2009]
- 0.004 mM for (6S,9S,13S)-6-methyl-9-(4-methylbenzyl)-13-[(1S)-1-methylbutyl]-3-[(1S)-1-methylpropyl]-1-oxa-4,7,10-triazacyclotridecane-2,5,8,11-tetrone (isoform ACAT2, 37°C); Chlorocebus aethiops [Ohshiro 2009]
- 0.004 mM for (6S,9S,13S)-9-(diphenylmethyl)-6-methyl-13-[(1S)-1-methylpentyl]-3-[(1R)-1-methylpropyl]-1-oxa-4,7,10-triazacyclotridecane-2,5,8,11-tetrone (isoform ACAT1, 37°C); Chlorocebus aethiops [Ohshiro 2009]
- 0.00515 mM for HWY-289; Candida albicans [Kim 2004]
- 0.0065 mM for (6S,9S,13S)-9-(3-chlorobenzyl)-6-methyl-13-[(1S)-1-methylbutyl]-3-[(1S)-1-methylpropyl]-1-oxa-4,7,10-triazacyclotridecane-2,5,8,11-tetrone (isoform ACAT2, 37°C); Chlorocebus aethiops [Ohshiro 2009]
- 0.01 mM for (6S,9S,13S)-9-(diphenylmethyl)-6-methyl-13-[(1S)-1-methylpentyl]-3-[(1S)-1-methylpropyl]-1-oxa-4,7,10-triazacyclotridecane-2,5,8,11-tetrone (isoform ACAT1, 37°C); Chlorocebus aethiops [Ohshiro 2009]
- 0.02 mM for (6S,9S,13S)-6-methyl-13-[(1S)-1-methylnonyl]-3-[(1S)-1-methylpropyl]-9-(naphthalen-2-ylmethyl)-1-oxa-4,7,10-triazacyclotridecane-2,5,8,11-tetrone (isoform ACAT1, 37°C); Chlorocebus aethiops [Ohshiro 2009]
- 0.026 mM for CI-976; Candida albicans [Kim 2004]
- 0.039 mM for miconazole; Candida albicans [Kim 2004]
- 0.04 mM for (6S,9S,13R)-9-(2-chlorobenzyl)-6-methyl-3-[(1S)-1-methylpropyl]-13-pentyl-1-oxa-4,7,10-triazacyclotridecane-2,5,8,11-tetrone (isoform ACAT2, 37°C); Chlorocebus aethiops [Ohshiro 2009]
- 0.04 mM for diethyl dicarbonate (aortic enzyme); Oryctolagus cuniculus [Kinnunen 1988, Chang 1997]
- 0.05 mM for 20alpha-hydroxypregn-4-en-3-one; Oryctolagus cuniculus [Chang 1983]
- 0.05 mM for progesterone; Oryctolagus cuniculus [Chang 1983]
- 0.5 mM for Acetic anhydride (less than, aortic enzyme); Oryctolagus cuniculus [Kinnunen 1988, Chang 1997]
- 1.5 mM for diethyl dicarbonate (liver enzyme); Oryctolagus cuniculus [Kinnunen 1988, Chang 1997]
- 5 mM for Acetic anhydride (greater than, liver enzyme); Oryctolagus cuniculus [Kinnunen 1988, Chang 1997]

IC50:
- 0.0000008 mM for (3S,4aR,6S,6aS,12R,12aS,12bS)-3-(acetyloxy)-4-[(acetyloxy)methyl]-12-hydroxy-4,6a,12b-trimethyl-11-oxo-9-(pyridin-3-yl)-1,3,4,4a,5,6,6a,12,12a,12b-decahydro-2H,11H-naphtho[2,1-b]pyrano[3,4-e]pyran-6-yl 4-methoxybenzoate (isozyme ACAT2, pH and temperature not specified in the publication); Homo sapiens [Ohtawa 2013a]
- 0.0000009 mM for (3S,4aR,6S,6aS,12R,12aS,12bS)-3-(acetyloxy)-4-[(acetyloxy)methyl]-12-hydroxy-4,6a,12b-trimethyl-11-oxo-9-(pyridin-3-yl)-1,3,4,4a,5,6,6a,12,12a,12b-decahydro-2H,11H-naphtho[2,1-b]pyrano[3,4-e]pyran-6-yl 3-fluorobenzoate (isozyme ACAT2, pH and temperature not specified in the publication); Homo sapiens [Ohtawa 2013a]
- 0.0000009 mM for (3S,4aR,6S,6aS,12R,12aS,12bS)-3-(acetyloxy)-4-[(acetyloxy)methyl]-12-hydroxy-4,6a,12b-trimethyl-11-oxo-9-(pyridin-3-yl)-1,3,4,4a,5,6,6a,12,12a,12b-decahydro-2H,11H-naphtho[2,1-b]pyrano[3,4-e]pyran-6-yl 4-cyanobenzoate (isozyme ACAT2, pH and temperature not specified in the publication); Homo sapiens [Ohtawa 2013a, Ohtawa 2013b]
- 0.0000009 mM for (4aR,6S,6aS,12R,12aS,12bS)-3-(acetyloxy)-4-[(acetyloxy)methyl]-12-hydroxy-4,6a,12b-trimethyl-11-oxo-9-(pyridin-3-yl)-1,3,4,4a,5,6,6a,12,12a,12b-decahydro-2H,11H-naphtho[2,1-b]pyrano[3,4-e]pyran-6-yl 4-methylbenzoate (isozyme ACAT2, pH and temperature not specified in the publication); Homo sapiens [Ohtawa 2013a]
- 0.000001 mM for (3S,4aR,6S,6aS,12R,12aS,12bS)-3-(acetyloxy)-4-[(acetyloxy)methyl]-12-hydroxy-4,6a,12b-trimethyl-11-oxo-9-(pyridin-3-yl)-1,3,4,4a,5,6,6a,12,12a,12b-decahydro-2H,11H-naphtho[2,1-b]pyrano[3,4-e]pyran-6-yl 4-chlorobenzoate (isozyme ACAT2, pH and temperature not specified in the publication); Homo sapiens [Ohtawa 2013a]
- 0.000001 mM for (3S,4aR,6S,6aS,12R,12aS,12bS)-3-(acetyloxy)-4-[(acetyloxy)methyl]-12-hydroxy-4,6a,12b-trimethyl-11-oxo-9-(pyridin-3-yl)-1,3,4,4a,5,6,6a,12,12a,12b-decahydro-2H,11H-naphtho[2,1-b]pyrano[3,4-e]pyran-6-yl 4-ethylbenzoate (isozyme ACAT2, pH and temperature not specified in the publication); Homo sapiens [Ohtawa 2013a]
- 0.0000012 mM for (3S,4aR,6S,6aS,12R,12aS,12bS)-3-(acetyloxy)-4-[(acetyloxy)methyl]-12-hydroxy-4,6a,12b-trimethyl-11-oxo-9-(pyridin-3-yl)-1,3,4,4a,5,6,6a,12,12a,12b-decahydro-2H,11H-naphtho[2,1-b]pyrano[3,4-e]pyran-6-yl 3-bromobenzoate (isozyme ACAT2, pH and temperature not specified in the publication); Homo sapiens [Ohtawa 2013a]
- 0.0000017 mM for (3S,4aR,6S,6aS,12R,12aS,12bS)-3-(acetyloxy)-4-[(acetyloxy)methyl]-12-hydroxy-4,6a,12b-trimethyl-11-oxo-9-(pyridin-3-yl)-1,3,4,4a,5,6,6a,12,12a,12b-decahydro-2H,11H-naphtho[2,1-b]pyrano[3,4-e]pyran-6-yl 4-fluorobenzoate (isozyme ACAT2, pH and temperature not specified in the publication); Homo sapiens [Ohtawa 2013a]
- 0.000002 mM for (3S,4aR,6S,6aS,12R,12aS,12bS)-3-(acetyloxy)-4-[(acetyloxy)methyl]-12-hydroxy-4,6a,12b-trimethyl-11-oxo-9-(pyridin-3-yl)-1,3,4,4a,5,6,6a,12,12a,12b-decahydro-2H,11H-naphtho[2,1-b]pyrano[3,4-e]pyran-6-yl 4-bromobenzoate (isozyme ACAT2, pH and temperature not specified in the publication); Homo sapiens [Ohtawa 2013a]
- 0.0000027 mM for (3S,4aR,6S,6aS,12R,12aS,12bS)-3-(acetyloxy)-4-[(acetyloxy)methyl]-12-hydroxy-4,6a,12b-trimethyl-11-oxo-9-(pyridin-3-yl)-1,3,4,4a,5,6,6a,12,12a,12b-decahydro-2H,11H-naphtho[2,1-b]pyrano[3,4-e]pyran-6-yl 4-(methylsulfanyl)benzoate (isozyme ACAT2, pH and temperature not specified in the publication); Homo sapiens [Ohtawa 2013a]
- 0.000004 mM for (3S,4aR,6S,6aS,12R,12aS,12bS)-3-(acetyloxy)-4-[(acetyloxy)methyl]-12-hydroxy-4,6a,12b-trimethyl-11-oxo-9-(pyridin-3-yl)-1,3,4,4a,5,6,6a,12,12a,12b-decahydro-2H,11H-naphtho[2,1-b]pyrano[3,4-e]pyran-6-yl 4-iodobenzoate (isozyme ACAT2, pH and temperature not specified in the publication); Homo sapiens [Ohtawa 2013a]
- 0.000005 mM for (3S,4aR,6S,6aS,12R,12aS,12bS)-3-(acetyloxy)-4-[(acetyloxy)methyl]-12-hydroxy-4,6a,12b-trimethyl-11-oxo-9-(pyridin-3-yl)-1,3,4,4a,5,6,6a,12,12a,12b-decahydro-2H,11H-naphtho[2,1-b]pyrano[3,4-e]pyran-6-yl 2-iodobenzoate (isozyme ACAT2, pH and temperature not specified in the publication); Homo sapiens [Ohtawa 2013a]
- 0.000005 mM for (3S,4aR,6S,6aS,12R,12aS,12bS)-3-(acetyloxy)-4-[(acetyloxy)methyl]-12-hydroxy-4,6a,12b-trimethyl-11-oxo-9-(pyridin-3-yl)-1,3,4,4a,5,6,6a,12,12a,12b-decahydro-2H,11H-naphtho[2,1-b]pyrano[3,4-e]pyran-6-yl 3-iodobenzoate (isozyme ACAT2, pH and temperature not specified in the publication); Homo sapiens [Ohtawa 2013a]
- 0.000005 mM for (3S,4aR,6S,6aS,12R,12aS,12bS)-3-(acetyloxy)-4-[(acetyloxy)methyl]-12-hydroxy-4,6a,12b-trimethyl-11-oxo-9-(pyridin-3-yl)-1,3,4,4a,5,6,6a,12,12a,12b-decahydro-2H,11H-naphtho[2,1-b]pyrano[3,4-e]pyran-6-yl 3-methylbenzoate (isozyme ACAT2, pH and temperature not specified in the publication); Homo sapiens [Ohtawa 2013a]
- 0.000005 mM for (3S,4aR,6S,6aS,12R,12aS,12bS)-3-(acetyloxy)-4-[(acetyloxy)methyl]-12-hydroxy-4,6a,12b-trimethyl-11-oxo-9-(pyridin-3-yl)-1,3,4,4a,5,6,6a,12,12a,12b-decahydro-2H,11H-naphtho[2,1-b]pyrano[3,4-e]pyran-6-yl 4-(2lambda~5~-triaza-1,2-dien-2-yl)benzoate (isozyme ACAT2, pH and temperature not specified in the publication); Homo sapiens [Ohtawa 2013a]
- 0.000005 mM for (3S,4aR,6S,6aS,12R,12aS,12bS)-3-(acetyloxy)-4-[(acetyloxy)methyl]-12-hydroxy-4,6a,12b-trimethyl-11-oxo-9-(pyridin-3-yl)-1,3,4,4a,5,6,6a,12,12a,12b-decahydro-2H,11H-naphtho[2,1-b]pyrano[3,4-e]pyran-6-yl 4-bromo-3-fluorobenzoate (isozyme ACAT2, pH and temperature not specified in the publication); Homo sapiens [Ohtawa 2013a]
- 0.000005 mM for (3S,4aR,6S,6aS,12R,12aS,12bS)-3-(acetyloxy)-4-[(acetyloxy)methyl]-12-hydroxy-4,6a,12b-trimethyl-11-oxo-9-(pyridin-3-yl)-1,3,4,4a,5,6,6a,12,12a,12b-decahydro-2H,11H-naphtho[2,1-b]pyrano[3,4-e]pyran-6-yl 4-ethenylbenzoate (isozyme ACAT2, pH and temperature not specified in the publication); Homo sapiens [Ohtawa 2013a]
- 0.000005 mM for (3S,4aR,6S,6aS,12R,12aS,12bS)-3-(acetyloxy)-4-[(acetyloxy)methyl]-12-hydroxy-4,6a,12b-trimethyl-11-oxo-9-(pyridin-3-yl)-1,3,4,4a,5,6,6a,12,12a,12b-decahydro-2H,11H-naphtho[2,1-b]pyrano[3,4-e]pyran-6-yl 4-nitrobenzoate (isozyme ACAT2, pH and temperature not specified in the publication); Homo sapiens [Ohtawa 2013a]
- 0.0000054 mM for 1-[2,4-bis(1-methylethyl)pyridin-3-yl]-3-[1-butyl-4-(3-methoxyphenyl)-2-oxo-1,2,4a,8a-tetrahydro-1,8-naphthyridin-3-yl]urea (IC50: 5.4 nM); Rattus norvegicus [Ban 2006]
- 0.0000056 mM for (3S,4aR,6S,6aS,12R,12aS,12bS)-12-hydroxy-4,6a,12b-trimethyl-11-oxo-3-(propanoyloxy)-4-[(propanoyloxy)methyl]-9-(pyridin-3-yl)-1,3,4,4a,5,6,6a,12,12a,12b-decahydro-2H,11H-naphtho[2,1-b]pyrano[3,4-e]pyran-6-yl 4-cyanobenzoate (isozyme ACAT2, pH and temperature not specified in the publication); Homo sapiens [Ohtawa 2013b]
- 0.000006 mM for (2R,4bR,6S,6aS,12R,12aS,12bS,14aS)-12-hydroxy-4a,6a,12b-trimethyl-11-oxo-2-phenyl-9-(pyridin-3-yl)-4,4a,4b,5,6,6a,12,12a,12b,13,14,14a-dodecahydro-2H,11H-pyrano[3'',4'':5',6']pyrano[3',2':5,6]naphtho[2,1-d][1,3]dioxin-6-yl 4-cyanobenzoate (isozyme ACAT2, pH and temperature not specified in the publication); Homo sapiens [Ohtawa 2013c]
- 0.000006 mM for (3S,4aR,6S,6aS,12R,12aS,12bS)-3-(acetyloxy)-4-[(acetyloxy)methyl]-12-hydroxy-4,6a,12b-trimethyl-11-oxo-9-(pyridin-3-yl)-1,3,4,4a,5,6,6a,12,12a,12b-decahydro-2H,11H-naphtho[2,1-b]pyrano[3,4-e]pyran-6-yl 3-fluoro-4-nitrobenzoate (isozyme ACAT2, pH and temperature not specified in the publication); Homo sapiens [Ohtawa 2013a]
- 0.000006 mM for (3S,4R,4aS,6S,6aS,12R,12aR,12bR)-3-(acetyloxy)-4-[(acetyloxy)methyl]-12,12b-dihydroxy-4,6a-dimethyl-11-oxo-9-pyridin-3-yl-1,3,4,4a,5,6,6a,12,12a,12b-decahydro-2H,11H-benzo[f]pyrano[4,3-b]chromen-6-yl 3-methylbutanoate (isoform ACAT2, cell-based assay); Chlorocebus aethiops [Ohshiro 2008]
- 0.0000061 mM for (3S,4aR,6S,6aS,12R,12aS,12bS)-3-(acetyloxy)-4-[(acetyloxy)methyl]-12-hydroxy-4,6a,12b-trimethyl-11-oxo-9-(pyridin-3-yl)-1,3,4,4a,5,6,6a,12,12a,12b-decahydro-2H,11H-naphtho[2,1-b]pyrano[3,4-e]pyran-6-yl 3-fluoro-4-methoxybenzoate (isozyme ACAT2, pH and temperature not specified in the publication); Homo sapiens [Ohtawa 2013a]
- 0.0000063 mM for (3S,4aR,6S,6aS,12R,12aS,12bS)-3-(acetyloxy)-4-[(acetyloxy)methyl]-12-hydroxy-4,6a,12b-trimethyl-11-oxo-9-(pyridin-3-yl)-1,3,4,4a,5,6,6a,12,12a,12b-decahydro-2H,11H-naphtho[2,1-b]pyrano[3,4-e]pyran-6-yl 3-fluoro-4-methylbenzoate (isozyme ACAT2, pH and temperature not specified in the publication); Homo sapiens [Ohtawa 2013a]
- 0.0000065 mM for (3S,4aR,6S,6aS,12R,12aS,12bS)-12-hydroxy-4,6a,12b-trimethyl-3-[(2-methylpropanoyl)oxy]-4-[[(2-methylpropanoyl)oxy]methyl]-11-oxo-9-(pyridin-3-yl)-1,3,4,4a,5,6,6a,12,12a,12b-decahydro-2H,11H-naphtho[2,1-b]pyrano[3,4-e]pyran-6-yl 4-cyanobenzoate (isozyme ACAT2, pH and temperature not specified in the publication); Homo sapiens [Ohtawa 2013b]
- 0.0000066 mM for (2R,4bR,6S,6aS,12R,12aS,12bS,14aS)-2-(2,4-dimethylphenyl)-12-hydroxy-4a,6a,12b-trimethyl-11-oxo-9-(pyridin-3-yl)-4,4a,4b,5,6,6a,12,12a,12b,13,14,14a-dodecahydro-2H,11H-pyrano[3'',4'':5',6']pyrano[3',2':5,6]naphtho[2,1-d][1,3]dioxin-6-yl 4-cyanobenzoate (isozyme ACAT2, pH and temperature not specified in the publication); Homo sapiens [Ohtawa 2013c]
- 0.0000068 mM for (2R,4bR,6S,6aS,12R,12aS,12bS,14aS)-2-(2-fluorophenyl)-12-hydroxy-4a,6a,12b-trimethyl-11-oxo-9-(pyridin-3-yl)-4,4a,4b,5,6,6a,12,12a,12b,13,14,14a-dodecahydro-2H,11H-pyrano[3'',4'':5',6']pyrano[3',2':5,6]naphtho[2,1-d][1,3]dioxin-6-yl 4-cyanobenzoate (isozyme ACAT2, pH and temperature not specified in the publication); Homo sapiens [Ohtawa 2013c]
- 0.000007 mM for (2R,4bR,6S,6aS,12R,12aS,12bS,14aS)-12-hydroxy-4a,6a,12b-trimethyl-11-oxo-2-phenyl-9-(pyridin-3-yl)-4,4a,4b,5,6,6a,12,12a,12b,13,14,14a-dodecahydro-2H,11H-pyrano[3'',4'':5',6']pyrano[3',2':5,6]naphtho[2,1-d][1,3]dioxin-6-yl 4-fluorobenzoate (isozyme ACAT2, pH and temperature not specified in the publication); Homo sapiens [Ohtawa 2013c]
- 0.000007 mM for (3S,4aR,6S,6aS,12R,12aS,12bS)-3-(acetyloxy)-4-[(acetyloxy)methyl]-12-hydroxy-4,6a,12b-trimethyl-11-oxo-9-(pyridin-3-yl)-1,3,4,4a,5,6,6a,12,12a,12b-decahydro-2H,11H-naphtho[2,1-b]pyrano[3,4-e]pyran-6-yl 3-chlorobenzoate (isozyme ACAT2, pH and temperature not specified in the publication); Homo sapiens [Ohtawa 2013a]
- 0.000007 mM for (3S,4aR,6S,6aS,12R,12aS,12bS)-3-(acetyloxy)-4-[(acetyloxy)methyl]-12-hydroxy-4,6a,12b-trimethyl-11-oxo-9-(pyridin-3-yl)-1,3,4,4a,5,6,6a,12,12a,12b-decahydro-2H,11H-naphtho[2,1-b]pyrano[3,4-e]pyran-6-yl 4-bromo-2-fluorobenzoate (isozyme ACAT2, pH and temperature not specified in the publication); Homo sapiens [Ohtawa 2013a]
- 0.0000072 mM for (2R,4bR,6S,6aS,12R,12aS,12bS,14aS)-2-(2,6-dimethylphenyl)-12-hydroxy-4a,6a,12b-trimethyl-11-oxo-9-(pyridin-3-yl)-4,4a,4b,5,6,6a,12,12a,12b,13,14,14a-dodecahydro-2H,11H-pyrano[3'',4'':5',6']pyrano[3',2':5,6]naphtho[2,1-d][1,3]dioxin-6-yl 4-cyanobenzoate (isozyme ACAT2, pH and temperature not specified in the publication); Homo sapiens [Ohtawa 2013c]
- 0.0000078 mM for (2R,4bR,6S,6aS,12R,12aS,12bS,14aS)-12-hydroxy-4a,6a,12b-trimethyl-2-(3-methylphenyl)-11-oxo-9-(pyridin-3-yl)-4,4a,4b,5,6,6a,12,12a,12b,13,14,14a-dodecahydro-2H,11H-pyrano[3'',4'':5',6']pyrano[3',2':5,6]naphtho[2,1-d][1,3]dioxin-6-yl 4-cyanobenzoate (isozyme ACAT2, pH and temperature not specified in the publication); Homo sapiens [Ohtawa 2013c]
- 0.0000078 mM for (3S,4aR,6S,6aS,12R,12aS,12bS)-3-(acetyloxy)-4-[(acetyloxy)methyl]-12-hydroxy-4,6a,12b-trimethyl-11-oxo-9-(pyridin-3-yl)-1,3,4,4a,5,6,6a,12,12a,12b-decahydro-2H,11H-naphtho[2,1-b]pyrano[3,4-e]pyran-6-yl 4-cyano-3-fluorobenzoate (isozyme ACAT2, pH and temperature not specified in the publication); Homo sapiens [Ohtawa 2013a]
- 0.0000081 mM for (3S,4aR,6S,6aS,12R,12aS,12bS)-3-(acetyloxy)-4-[(acetyloxy)methyl]-12-hydroxy-4,6a,12b-trimethyl-11-oxo-9-(pyridin-3-yl)-1,3,4,4a,5,6,6a,12,12a,12b-decahydro-2H,11H-naphtho[2,1-b]pyrano[3,4-e]pyran-6-yl 2,3,4-trifluorobenzoate (isozyme ACAT2, pH and temperature not specified in the publication); Homo sapiens [Ohtawa 2013a]
- 0.000009 mM for (2R,4bR,6S,6aS,12R,12aS,12bS,14aS)-12-hydroxy-4a,6a,12b-trimethyl-11-oxo-2-phenyl-9-(pyridin-3-yl)-4,4a,4b,5,6,6a,12,12a,12b,13,14,14a-dodecahydro-2H,11H-pyrano[3'',4'':5',6']pyrano[3',2':5,6]naphtho[2,1-d][1,3]dioxin-6-yl 4-chlorobenzoate (isozyme ACAT2, pH and temperature not specified in the publication); Homo sapiens [Ohtawa 2013c]
- 0.000009 mM for (3S,4aR,6S,6aS,12R,12aS,12bS)-3-(acetyloxy)-4-[(acetyloxy)methyl]-12-hydroxy-4,6a,12b-trimethyl-11-oxo-9-(pyridin-3-yl)-1,3,4,4a,5,6,6a,12,12a,12b-decahydro-2H,11H-naphtho[2,1-b]pyrano[3,4-e]pyran-6-yl 3-(methylsulfanyl)benzoate (isozyme ACAT2, pH and temperature not specified in the publication); Homo sapiens [Ohtawa 2013a]
- 0.0000095 mM for (4aR,6S,6aS,12R,12aS,12bS)-3-(acetyloxy)-4-[(acetyloxy)methyl]-12-hydroxy-4,6a,12b-trimethyl-11-oxo-9-(pyridin-3-yl)-1,3,4,4a,5,6,6a,12,12a,12b-decahydro-2H,11H-naphtho[2,1-b]pyrano[3,4-e]pyran-6-yl [1,1'-biphenyl]-4-carboxylate (isozyme ACAT2, pH and temperature not specified in the publication); Homo sapiens [Ohtawa 2013a]
- 0.0000096 mM for (3S,4aR,6S,6aS,12R,12aS,12bS)-4-[(acetyloxy)methyl]-12-hydroxy-4,6a,12b-trimethyl-11-oxo-3-[(phenylacetyl)oxy]-9-(pyridin-3-yl)-1,3,4,4a,5,6,6a,12,12a,12b-decahydro-2H,11H-naphtho[2,1-b]pyrano[3,4-e]pyran-6-yl 4-cyanobenzoate (isozyme ACAT2, pH and temperature not specified in the publication); Homo sapiens [Ohtawa 2013b]
- 0.0000097 mM for (2R,4bR,6S,6aS,12R,12aS,12bS,14aS)-12-hydroxy-4a,6a,12b-trimethyl-2-(4-methylphenyl)-11-oxo-9-(pyridin-3-yl)-4,4a,4b,5,6,6a,12,12a,12b,13,14,14a-dodecahydro-2H,11H-pyrano[3'',4'':5',6']pyrano[3',2':5,6]naphtho[2,1-d][1,3]dioxin-6-yl 4-cyanobenzoate (isozyme ACAT2, pH and temperature not specified in the publication); Homo sapiens [Ohtawa 2013c]
- 0.00001 mM for (2R,4bR,6S,6aS,12R,12aS,12bS,14aS)-12-hydroxy-4a,6a,12b-trimethyl-11-oxo-2-phenyl-9-(pyridin-3-yl)-4,4a,4b,5,6,6a,12,12a,12b,13,14,14a-dodecahydro-2H,11H-pyrano[3'',4'':5',6']pyrano[3',2':5,6]naphtho[2,1-d][1,3]dioxin-6-yl 4-bromobenzoate (isozyme ACAT2, pH and temperature not specified in the publication); Homo sapiens [Ohtawa 2013c]
- 0.00001 mM for (3S,4aR,6S,6aS,12R,12aS,12bS)-3-(acetyloxy)-4-[(acetyloxy)methyl]-12-hydroxy-4,6a,12b-trimethyl-11-oxo-9-(pyridin-3-yl)-1,3,4,4a,5,6,6a,12,12a,12b-decahydro-2H,11H-naphtho[2,1-b]pyrano[3,4-e]pyran-6-yl 2-methylbenzoate (isozyme ACAT2, pH and temperature not specified in the publication); Homo sapiens [Ohtawa 2013a]
- 0.00001 mM for (3S,4aR,6S,6aS,12R,12aS,12bS)-3-(acetyloxy)-4-[(acetyloxy)methyl]-12-hydroxy-4,6a,12b-trimethyl-11-oxo-9-(pyridin-3-yl)-1,3,4,4a,5,6,6a,12,12a,12b-decahydro-2H,11H-naphtho[2,1-b]pyrano[3,4-e]pyran-6-yl 3-cyanobenzoate (isozyme ACAT2, pH and temperature not specified in the publication); Homo sapiens [Ohtawa 2013a]
- 0.00001 mM for (3S,4aR,6S,6aS,12R,12aS,12bS)-4-[(acetyloxy)methyl]-12-hydroxy-4,6a,12b-trimethyl-11-oxo-3-(propanoyloxy)-9-(pyridin-3-yl)-1,3,4,4a,5,6,6a,12,12a,12b-decahydro-2H,11H-naphtho[2,1-b]pyrano[3,4-e]pyran-6-yl 4-cyanobenzoate (isozyme ACAT2, pH and temperature not specified in the publication); Homo sapiens [Ohtawa 2013b]
- 0.00001 mM for (3S,4R,4aS,6S,6aS,12R,12aR,12bR)-12,12b-dihydroxy-4,6a-dimethyl-4-[[(methylsulfonyl)oxy]methyl]-11-oxo-9-pyridin-3-yl-1,3,4,4a,5,6,6a,12,12a,12b-decahydro-2H,11H-benzo[f]pyrano[4,3-b]chromene-3,6-diyl dipentanoate (isoform ACAT1, cell-based assay); Chlorocebus aethiops [Ohshiro 2008]
- 0.00001 mM for (3S,4S,4aR,6S,6aS,12R,12aR,12bR)-3-(acetyloxy)-4-[(acetyloxy)methyl]-4,12,12b-trihydroxy-6a-methyl-11-oxo-9-pyridin-3-yl-1,3,4,4a,5,6,6a,12,12a,12b-decahydro-2H,11H-benzo[f]pyrano[4,3-b]chromen-6-yl (2E)-pent-2-enoate (isoform ACAT2, cell-based assay); Chlorocebus aethiops [Ohshiro 2008]
- 0.00001 mM for (4aR,4bS,6S,6aS,12R,12aR,12bR,14aS)-12,12b-dihydroxy-4a,6a-dimethyl-2-(1-methylethyl)-11-oxo-9-pyridin-3-yl-4,4a,4b,5,6,6a,12,12a,12b,13,14,14a-dodecahydro-11H-pyrano[4',3':2,3]chromeno[6,5-f][1,3]benzodioxin-6-yl pentanoate (isoform ACAT2, cell-based assay); Chlorocebus aethiops [Ohshiro 2008]
- 0.00001 mM for (4aR,4bS,6S,6aS,12R,12aR,12bR,14aS)-12,12b-dihydroxy-4a,6a-dimethyl-2-(2-methylphenyl)-11-oxo-9-pyridin-3-yl-4,4a,4b,5,6,6a,12,12a,12b,13,14,14a-dodecahydro-11H-pyrano[4',3':2,3]chromeno[6,5-f][1,3]benzodioxin-6-yl pentanoate (isoform ACAT2, cell-based assay); Chlorocebus aethiops [Ohshiro 2008]
- 0.00001 mM for (4aR,4bS,6S,6aS,12R,12aR,12bR,14aS)-12,12b-dihydroxy-4a,6a-dimethyl-2-(4-methylphenyl)-11-oxo-9-pyridin-3-yl-4,4a,4b,5,6,6a,12,12a,12b,13,14,14a-dodecahydro-11H-pyrano[4',3':2,3]chromeno[6,5-f][1,3]benzodioxin-6-yl pentanoate (isoform ACAT2, cell-based assay); Chlorocebus aethiops [Ohshiro 2008]
- 0.00001 mM for (4aR,6S,6aS,12R,12aS,12bS)-3-(acetyloxy)-4-[(acetyloxy)methyl]-12-hydroxy-4,6a,12b-trimethyl-11-oxo-9-(pyridin-3-yl)-1,3,4,4a,5,6,6a,12,12a,12b-decahydro-2H,11H-naphtho[2,1-b]pyrano[3,4-e]pyran-6-yl benzoate (isozyme ACAT2, pH and temperature not specified in the publication); Homo sapiens [Ohtawa 2013a]
- 0.000011 mM for (3S,4aR,6S,6aS,12R,12aS,12bS)-3-(acetyloxy)-4-[(acetyloxy)methyl]-12-hydroxy-4,6a,12b-trimethyl-11-oxo-9-(pyridin-3-yl)-1,3,4,4a,5,6,6a,12,12a,12b-decahydro-2H,11H-naphtho[2,1-b]pyrano[3,4-e]pyran-6-yl 3-ethenylbenzoate (isozyme ACAT2, pH and temperature not specified in the publication); Homo sapiens [Ohtawa 2013a]
- 0.000011 mM for SM-32504 (IC50: 11 nM); Rattus norvegicus [Ban 2006]
- 0.0000118 mM for (2R,4bR,6S,6aS,12R,12aS,12bS,14aS)-12-hydroxy-4a,6a,12b-trimethyl-2-(2-methylphenyl)-11-oxo-9-(pyridin-3-yl)-4,4a,4b,5,6,6a,12,12a,12b,13,14,14a-dodecahydro-2H,11H-pyrano[3'',4'':5',6']pyrano[3',2':5,6]naphtho[2,1-d][1,3]dioxin-6-yl 4-cyanobenzoate (isozyme ACAT2, pH and temperature not specified in the publication); Homo sapiens [Ohtawa 2013c]
- 0.000012 mM for (3S,4R,4aS,6S,6aS,12R,12aR,12bR)-4-[(acetyloxy)methyl]-3-(butanoyloxy)-12,12b-dihydroxy-4,6a-dimethyl-11-oxo-9-pyridin-3-yl-1,3,4,4a,5,6,6a,12,12a,12b-decahydro-2H,11H-benzo[f]pyrano[4,3-b]chromen-6-yl hexanoate (isoform ACAT2, cell-based assay); Chlorocebus aethiops [Ohshiro 2008]
- 0.000013 mM for (2R,4bR,6S,6aS,12R,12aS,12bS,14aS)-12-hydroxy-4a,6a,12b-trimethyl-11-oxo-2-phenyl-9-(pyridin-3-yl)-4,4a,4b,5,6,6a,12,12a,12b,13,14,14a-dodecahydro-2H,11H-pyrano[3'',4'':5',6']pyrano[3',2':5,6]naphtho[2,1-d][1,3]dioxin-6-yl 3-fluorobenzoate (isozyme ACAT2, pH and temperature not specified in the publication); Homo sapiens [Ohtawa 2013c]
- 0.000014 mM for (2R,4bR,6S,6aS,12R,12aS,12bS,14aS)-12-hydroxy-4a,6a,12b-trimethyl-11-oxo-2-phenyl-9-(pyridin-3-yl)-4,4a,4b,5,6,6a,12,12a,12b,13,14,14a-dodecahydro-2H,11H-pyrano[3'',4'':5',6']pyrano[3',2':5,6]naphtho[2,1-d][1,3]dioxin-6-yl 4-methoxybenzoate (isozyme ACAT2, pH and temperature not specified in the publication); Homo sapiens [Ohtawa 2013c]
- 0.0000144 mM for (3S,4aR,6S,6aS,12R,12aS,12bS)-3-(acetyloxy)-12-hydroxy-4,6a,12b-trimethyl-11-oxo-4-[(propanoyloxy)methyl]-9-(pyridin-3-yl)-1,3,4,4a,5,6,6a,12,12a,12b-decahydro-2H,11H-naphtho[2,1-b]pyrano[3,4-e]pyran-6-yl 4-cyanobenzoate (isozyme ACAT2, pH and temperature not specified in the publication); Homo sapiens [Ohtawa 2013b]
- 0.000015 mM for (3S,4aR,6S,6aS,12R,12aS,12bS)-3-(acetyloxy)-4-[(acetyloxy)methyl]-12-hydroxy-4,6a,12b-trimethyl-11-oxo-9-(pyridin-3-yl)-1,3,4,4a,5,6,6a,12,12a,12b-decahydro-2H,11H-naphtho[2,1-b]pyrano[3,4-e]pyran-6-yl 3-methoxybenzoate (isozyme ACAT2, pH and temperature not specified in the publication); Homo sapiens [Ohtawa 2013a]
- 0.000015 mM for (3S,4aR,6S,6aS,12R,12aS,12bS)-4-[(acetyloxy)methyl]-12-hydroxy-4,6a,12b-trimethyl-3-[(2-methylpropanoyl)oxy]-11-oxo-9-(pyridin-3-yl)-1,3,4,4a,5,6,6a,12,12a,12b-decahydro-2H,11H-naphtho[2,1-b]pyrano[3,4-e]pyran-6-yl 4-cyanobenzoate (isozyme ACAT2, pH and temperature not specified in the publication); Homo sapiens [Ohtawa 2013b]
- 0.0000151 mM for (2R,4bR,6S,6aS,12R,12aS,12bS,14aS)-12-hydroxy-4a,6a,12b-trimethyl-2-(4-methylphenyl)-11-oxo-9-(pyridin-3-yl)-4,4a,4b,5,6,6a,12,12a,12b,13,14,14a-dodecahydro-2H,11H-pyrano[3'',4'':5',6']pyrano[3',2':5,6]naphtho[2,1-d][1,3]dioxin-6-yl 4-fluorobenzoate (isozyme ACAT2, pH and temperature not specified in the publication); Homo sapiens [Ohtawa 2013c]
- 0.000018 mM for 1-[4-amino-2,6-di(propan-2-yl)phenyl]-3-({1-[2-(3-hydroxypropoxy)phenyl]-4-(3-methoxyphenyl)piperidin-4-yl}methyl)urea (pH 7.4); Rattus norvegicus [Asano 2009b]
- 0.000019 mM for (2R,4bR,6S,6aS,12R,12aS,12bS,14aS)-12-hydroxy-4a,6a,12b-trimethyl-11-oxo-2-phenyl-9-(pyridin-3-yl)-4,4a,4b,5,6,6a,12,12a,12b,13,14,14a-dodecahydro-2H,11H-pyrano[3'',4'':5',6']pyrano[3',2':5,6]naphtho[2,1-d][1,3]dioxin-6-yl 3-chlorobenzoate (isozyme ACAT2, pH and temperature not specified in the publication); Homo sapiens [Ohtawa 2013c]
- 0.000019 mM for (4aR,6S,6aS,12R,12aS,12bS)-3-(acetyloxy)-4-[(acetyloxy)methyl]-12-hydroxy-4,6a,12b-trimethyl-11-oxo-9-(pyridin-3-yl)-1,3,4,4a,5,6,6a,12,12a,12b-decahydro-2H,11H-naphtho[2,1-b]pyrano[3,4-e]pyran-6-yl 5,8-dihydronaphthalene-2-carboxylate (isozyme ACAT2, pH and temperature not specified in the publication); Homo sapiens [Ohtawa 2013a]
- 0.00002 mM for (4aR,6S,6aS,12R,12aS,12bS)-3-(acetyloxy)-4-[(acetyloxy)methyl]-12-hydroxy-4,6a,12b-trimethyl-11-oxo-9-(pyridin-3-yl)-1,3,4,4a,5,6,6a,12,12a,12b-decahydro-2H,11H-naphtho[2,1-b]pyrano[3,4-e]pyran-6-yl 2,2-difluoro-2H-1,3-benzodioxole-5-carboxylate (isozyme ACAT2, pH and temperature not specified in the publication); Homo sapiens [Ohtawa 2013a]
- 0.000021 mM for 1-[4-amino-2,6-bis(1-methylethyl)phenyl]-3-{1-butyl-4-[3-(3-hydroxypropoxy)phenyl]-2-oxo-1,2,4a,8a-tetrahydro-1,8-naphthyridin-3-yl}urea (i.e. SMP-797, possessing a potent ACAT inhibitory activity and significantly enhanced aqueous solubility under acidic conditions. The compound is a promising agent for oral treatment of hypercholesterolemia.IC50: 21 nM); Rattus norvegicus [Ban 2006]
- 0.000023 mM for (2R,4bR,6S,6aS,12R,12aS,12bS,14aS)-12-hydroxy-4a,6a,12b-trimethyl-2-(2-methylphenyl)-11-oxo-9-(pyridin-3-yl)-4,4a,4b,5,6,6a,12,12a,12b,13,14,14a-dodecahydro-2H,11H-pyrano[3'',4'':5',6']pyrano[3',2':5,6]naphtho[2,1-d][1,3]dioxin-6-yl 4-fluorobenzoate (isozyme ACAT2, pH and temperature not specified in the publication); Homo sapiens [Ohtawa 2013c]
- 0.0000232 mM for (2R,4bR,6S,6aS,12R,12aS,12bS,14aS)-12-hydroxy-4a,6a,12b-trimethyl-2-(naphthalen-2-yl)-11-oxo-9-(pyridin-3-yl)-4,4a,4b,5,6,6a,12,12a,12b,13,14,14a-dodecahydro-2H,11H-pyrano[3'',4'':5',6']pyrano[3',2':5,6]naphtho[2,1-d][1,3]dioxin-6-yl 4-cyanobenzoate (isozyme ACAT2, pH and temperature not specified in the publication); Homo sapiens [Ohtawa 2013c]
- 0.000025 mM for (3S,4R,4aS,6S,6aS,12R,12aR,12bR)-12,12b-dihydroxy-4,6a-dimethyl-4-[[(methylsulfonyl)oxy]methyl]-11-oxo-6-(pentanoyloxy)-9-pyridin-3-yl-1,3,4,4a,5,6,6a,12,12a,12b-decahydro-2H,11H-benzo[f]pyrano[4,3-b]chromen-3-yl benzoate (isoform ACAT1, cell-based assay); Chlorocebus aethiops [Ohshiro 2008]
- 0.00003 mM for (2R,4bR,6S,6aS,12R,12aS,12bS,14aS)-12-hydroxy-4a,6a,12b-trimethyl-11-oxo-2-phenyl-9-(pyridin-3-yl)-4,4a,4b,5,6,6a,12,12a,12b,13,14,14a-dodecahydro-2H,11H-pyrano[3'',4'':5',6']pyrano[3',2':5,6]naphtho[2,1-d][1,3]dioxin-6-yl 3-bromobenzoate (isozyme ACAT2, pH and temperature not specified in the publication); Homo sapiens [Ohtawa 2013c]
- 0.00003 mM for (2R,4bR,6S,6aS,12R,12aS,12bS,14aS)-12-hydroxy-4a,6a,12b-trimethyl-11-oxo-2-phenyl-9-(pyridin-3-yl)-4,4a,4b,5,6,6a,12,12a,12b,13,14,14a-dodecahydro-2H,11H-pyrano[3'',4'':5',6']pyrano[3',2':5,6]naphtho[2,1-d][1,3]dioxin-6-yl 3-cyanobenzoate (isozyme ACAT2, pH and temperature not specified in the publication); Homo sapiens [Ohtawa 2013c]
- 0.00003 mM for (2R,4bR,6S,6aS,12R,12aS,12bS,14aS)-12-hydroxy-4a,6a,12b-trimethyl-11-oxo-2-phenyl-9-(pyridin-3-yl)-4,4a,4b,5,6,6a,12,12a,12b,13,14,14a-dodecahydro-2H,11H-pyrano[3'',4'':5',6']pyrano[3',2':5,6]naphtho[2,1-d][1,3]dioxin-6-yl 4-formylbenzoate (isozyme ACAT2, pH and temperature not specified in the publication); Homo sapiens [Ohtawa 2013c]
- 0.00003 mM for (3S,4aR,6S,6aS,12R,12aS,12bS)-3-(acetyloxy)-4-[(acetyloxy)methyl]-12-hydroxy-4,6a,12b-trimethyl-11-oxo-9-(pyridin-3-yl)-1,3,4,4a,5,6,6a,12,12a,12b-decahydro-2H,11H-naphtho[2,1-b]pyrano[3,4-e]pyran-6-yl 2-fluorobenzoate (isozyme ACAT2, pH and temperature not specified in the publication); Homo sapiens [Ohtawa 2013a]
- 0.000031 mM for SMP-797; Rattus norvegicus [Asano 2009b]
- 0.000032 mM for 1-[4-amino-2,6-di(propan-2-yl)phenyl]-3-{[1-(2-butoxyphenyl)-4-(3-methoxyphenyl)piperidin-4-yl]methyl}urea (pH 7.4); Rattus norvegicus [Asano 2009b]
- 0.0000368 mM for (2R,4bR,6S,6aS,12R,12aS,12bS,14aS)-12-hydroxy-2-(2-methoxyphenyl)-4a,6a,12b-trimethyl-11-oxo-9-(pyridin-3-yl)-4,4a,4b,5,6,6a,12,12a,12b,13,14,14a-dodecahydro-2H,11H-pyrano[3'',4'':5',6']pyrano[3',2':5,6]naphtho[2,1-d][1,3]dioxin-6-yl 4-cyanobenzoate (isozyme ACAT2, pH and temperature not specified in the publication); Homo sapiens [Ohtawa 2013c]
- 0.000039 mM for (3S,4aR,6S,6aS,12R,12aS,12bS)-3-(acetyloxy)-4-[(acetyloxy)methyl]-12-hydroxy-4,6a,12b-trimethyl-11-oxo-9-(pyridin-3-yl)-1,3,4,4a,5,6,6a,12,12a,12b-decahydro-2H,11H-naphtho[2,1-b]pyrano[3,4-e]pyran-6-yl 4-chloro-2-iodobenzoate (isozyme ACAT2, pH and temperature not specified in the publication); Homo sapiens [Ohtawa 2013a]
- 0.00004 mM for (4aR,6S,6aS,12R,12aS,12bS)-3-(acetyloxy)-4-[(acetyloxy)methyl]-12-hydroxy-4,6a,12b-trimethyl-11-oxo-9-(pyridin-3-yl)-1,3,4,4a,5,6,6a,12,12a,12b-decahydro-2H,11H-naphtho[2,1-b]pyrano[3,4-e]pyran-6-yl 4-(1-benzothiophen-2-yl)benzoate (isozyme ACAT2, pH and temperature not specified in the publication); Homo sapiens [Ohtawa 2013a]
- 0.000042 mM for (3S,4aR,6S,6aS,12R,12aS,12bS)-3-(acetyloxy)-12-hydroxy-4,6a,12b-trimethyl-4-[[(2-methylpropanoyl)oxy]methyl]-11-oxo-9-(pyridin-3-yl)-1,3,4,4a,5,6,6a,12,12a,12b-decahydro-2H,11H-naphtho[2,1-b]pyrano[3,4-e]pyran-6-yl 4-cyanobenzoate (isozyme ACAT2, pH and temperature not specified in the publication); Homo sapiens [Ohtawa 2013b]
- 0.000043 mM for 1-[3-amino-2,6-bis(1-methylethyl)phenyl]-3-{1-butyl-4-[3-(3-hydroxypropoxy)phenyl]-2-oxo-1,2,4a,8a-tetrahydro-1,8-naphthyridin-3-yl}urea (IC50: 43 nM); Rattus norvegicus [Ban 2006]
- 0.0000476 mM for (2R,4bR,6S,6aS,12R,12aS,12bS,14aS)-12-hydroxy-4a,6a,12b-trimethyl-2-(3-methylphenyl)-11-oxo-9-(pyridin-3-yl)-4,4a,4b,5,6,6a,12,12a,12b,13,14,14a-dodecahydro-2H,11H-pyrano[3'',4'':5',6']pyrano[3',2':5,6]naphtho[2,1-d][1,3]dioxin-6-yl 4-fluorobenzoate (isozyme ACAT2, pH and temperature not specified in the publication); Homo sapiens [Ohtawa 2013c]
- 0.00005 mM for (2R,4bR,6S,6aS,12R,12aS,12bS,14aS)-12-hydroxy-4a,6a,12b-trimethyl-11-oxo-2-phenyl-9-(pyridin-3-yl)-4,4a,4b,5,6,6a,12,12a,12b,13,14,14a-dodecahydro-2H,11H-pyrano[3'',4'':5',6']pyrano[3',2':5,6]naphtho[2,1-d][1,3]dioxin-6-yl 2-fluorobenzoate (isozyme ACAT2, pH and temperature not specified in the publication); Homo sapiens [Ohtawa 2013c]
- 0.0000532 mM for N-(4-amino-2,6-diisopropylphenyl)-N'-([1-(2-butoxyphenyl)-4-(3-methoxyphenyl)piperidin-4-yl]-methyl)urea (pH 7.4); Rattus norvegicus [Asano 2009a]
- 0.00006 mM for (2R,4bR,6S,6aS,12R,12aS,12bS,14aS)-12-hydroxy-4a,6a,12b-trimethyl-11-oxo-2-phenyl-9-(pyridin-3-yl)-4,4a,4b,5,6,6a,12,12a,12b,13,14,14a-dodecahydro-2H,11H-pyrano[3'',4'':5',6']pyrano[3',2':5,6]naphtho[2,1-d][1,3]dioxin-6-yl 4-nitrobenzoate (isozyme ACAT2, pH and temperature not specified in the publication); Homo sapiens [Ohtawa 2013c]
- 0.00006 mM for (3S,4aR,6S,6aS,12R,12aS,12bS)-3-(acetyloxy)-4-[(acetyloxy)methyl]-12-hydroxy-4,6a,12b-trimethyl-11-oxo-9-(pyridin-3-yl)-1,3,4,4a,5,6,6a,12,12a,12b-decahydro-2H,11H-naphtho[2,1-b]pyrano[3,4-e]pyran-6-yl 2-chlorobenzoate (isozyme ACAT2, pH and temperature not specified in the publication); Homo sapiens [Ohtawa 2013a]
- 0.00006 mM for CL-283,546 (IC50: 0.00006 mM, ACAT2); Chlorocebus aethiops [Ohshiro 2007]
- 0.00006 mM for CL-283,546 (enzyme assay); Cricetulus griseus [Ohshiro 2007]
- 0.00006 mM for pyripyropene A (IC50: 0.00006 mM, ACAT2); Chlorocebus aethiops [Ohshiro 2007]
- 0.00006 mM for pyripyropene A (enzyme assay); Cricetulus griseus [Ohshiro 2007]
- 0.000061 mM for 1-[4-amino-2,6-bis(1-methylethyl)phenyl]-3-{1-butyl-4-[3-(4-hydroxybutoxy)phenyl]-2-oxo-1,2,4a,8a-tetrahydro-1,8-naphthyridin-3-yl}urea (IC50: 61 nM); Rattus norvegicus [Ban 2006]
- 0.000062 mM for (3S,4R,4aS,6S,6aS,12R,12aR,12bR)-12,12b-dihydroxy-4,6a-dimethyl-4-[[(methylsulfonyl)oxy]methyl]-11-oxo-6-(pentanoyloxy)-9-pyridin-3-yl-1,3,4,4a,5,6,6a,12,12a,12b-decahydro-2H,11H-benzo[f]pyrano[4,3-b]chromen-3-yl benzoate (isoform ACAT2, cell-based assay); Chlorocebus aethiops [Ohshiro 2008]
- 0.000068 mM for 2-[4-[2-(benzimidazol-2-ylthio)ethyl]piperazin-1-yl]-N-[2,4-bis(methylthio)-6-methyl-3-pyridyl]acetamide (inhibition of cholesterol esterification in human monocyte-derived macrophages); Homo sapiens [Ikenoya 2007]
- 0.000069 mM for celludinone B (cell-based assay, 37°C, pH not specified in the publication); Homo sapiens [Ohshiro 2018]
- 0.00007 mM for (2R,4bR,6S,6aS,12R,12aS,12bS,14aS)-12-hydroxy-4a,6a,12b-trimethyl-11-oxo-2-phenyl-9-(pyridin-3-yl)-4,4a,4b,5,6,6a,12,12a,12b,13,14,14a-dodecahydro-2H,11H-pyrano[3'',4'':5',6']pyrano[3',2':5,6]naphtho[2,1-d][1,3]dioxin-6-yl 3-methoxybenzoate (isozyme ACAT2, pH and temperature not specified in the publication); Homo sapiens [Ohtawa 2013c]
- 0.00007 mM for (3S,4R,4aS,6S,6aS,12R,12aR,12bR)-12,12b-dihydroxy-4,6a-dimethyl-4-[[(methylsulfonyl)oxy]methyl]-11-oxo-9-pyridin-3-yl-1,3,4,4a,5,6,6a,12,12a,12b-decahydro-2H,11H-benzo[f]pyrano[4,3-b]chromene-3,6-diyl dipentanoate (isoform ACAT2, cell-based assay); Chlorocebus aethiops [Ohshiro 2008]
- 0.00007 mM for (3S,4R,4aS,6S,6aS,12R,12aR,12bR)-4-[(acetyloxy)methyl]-12,12b-dihydroxy-4,6a-dimethyl-11-oxo-9-pyridin-3-yl-1,3,4,4a,5,6,6a,12,12a,12b-decahydro-2H,11H-benzo[f]pyrano[4,3-b]chromene-3,6-diyl diacetate (isoform ACAT2, cell-based assay); Chlorocebus aethiops [Ohshiro 2008]
- 0.00007 mM for pyripyropene A (cell-based assay); Cricetulus griseus [Ohshiro 2007]
- 0.00007 mM for pyripyropene A (isozyme ACAT2, pH and temperature not specified in the publication); Homo sapiens [Ohtawa 2013a]

Enzyme: EC 2.3.1.26: sterol O-acyltransferase.

References:
[Chang 1983] Chang, T.Y.; Doolittle, G.M. Acyl coenzyme A:cholesterol O-acyltransferase (1983), The Enzymes, 3rd Ed. (Boyer, P. D. , ed. ), 16, 523-539.
[Kinnunen 1988] Kinnunen, P.M.; DeMichele, A.; Lange, L.G. Chemical modification of acyl-CoA:cholesterol O-acyltransferase. 1. Identification of acyl-CoA:cholesterol O-acyltransferase subtypes by differential diethyl pyrocarbonate sensitivity (1988), Biochemistry, 27, 7344-7350.
[Chang 1997] Chang, T.Y.; Chang, C.C.Y.; Cheng, D. Acyl-coenzyme A:cholesterol acyltransferase (1997), Annu. Rev. Biochem., 66, 613-638.
[Kim 2004] Kim, K.Y.; Shin, Y.K.; Park, J.C.; Kim, J.H.; Yang, H.; Han, D.M.; Paik, Y.K. Molecular cloning and biochemical characterization of Candida albicans acyl-CoA:sterol acyltransferase, a potential target of antifungal agents (2004), Biochem. Biophys. Res. Commun., 319, 911-919.
[Ban 2006] Ban, H.; Muraoka, M.; Ioriya, K.; Ohashi, N. Synthesis and biological activity of novel 4-phenyl-1,8-naphthyridin-2(1H)-on-3-yl ureas: potent acyl-CoA:cholesterol acyltransferase inhibitor with improved aqueous solubility (2006), Bioorg. Med. Chem. Lett., 16, 44-48.
[Ohshiro 2007] Ohshiro, T.; Rudel, L.L.; Omura, S.; Tomoda, H. Selectivity of microbial acyl-CoA: cholesterol acyltransferase inhibitors toward isozymes (2007), J. Antibiot., 60, 43-51.
[Ikenoya 2007] Ikenoya, M.; Yoshinaka, Y.; Kobayashi, H.; Kawamine, K.; Shibuya, K.; Sato, F.; Sawanobori, K.; Watanabe, T.; Miyazaki, A. A selective ACAT-1 inhibitor, K-604, suppresses fatty streak lesions in fat-fed hamsters without affecting plasma cholesterol levels (2007), Atherosclerosis, 191, 290-297.
[Asano 2009a] Asano, S.; Ban, H.; Kino, K.; Ioriya, K.; Muraoka, M. Novel 1,4-diarylpiperidine-4-methylureas as anti-hyperlipidemic agents: dual effectors on acyl-CoA:cholesterol O-acyltransferase and low-density lipoprotein receptor expression (2009), Bioorg. Med. Chem. Lett., 19, 1062-1065.
[Asano 2009b] Asano, S.; Ban, H.; Kino, K.; Ioriya, K.; Muraoka, M. Synthesis and structure-activity relationships of N-(4-amino-2,6-diisopropylphenyl)-N-(1,4-diarylpiperidine-4-yl)methylureas as anti-hyperlipidemic agents (2009), Bioorg. Med. Chem., 17, 4636-4646.
[Ohshiro 2009] Ohshiro, T.; Matsuda, D.; Nagai, K.; Doi, T.; Sunazuka, T.; Takahashi, T.; Rudel, L.L.; Omura, S.; Tomoda, H. The selectivity of beauveriolide derivatives in inhibition toward the two isozymes of acyl-CoA: cholesterol acyltransferase (2009), Chem. Pharm. Bull., 57, 377-381.
[Ohshiro 2008] Ohshiro, T.; Ohte, S.; Matsuda, D.; Ohtawa, M.; Nagamitsu, T.; Sunazuka, T.; Harigaya, Y.; Rudel, L.L.; Omura, S.; Tomoda, H. Selectivity of pyripyropene derivatives in inhibition toward acyl-CoA:cholesterol acyltransferase 2 isozyme (2008), J. Antibiot., 61, 503-508.
[Ohtawa 2013a] Ohtawa, M.; Yamazaki, H.; Ohte, S.; Matsuda, D.; Ohshiro, T.; Rudel, L.L.; Omura, S.; Tomoda, H.; Nagamitsu, T. Synthesis and structure-activity relationship of pyripyropene A derivatives as potent and selective acyl-CoA:cholesterol acyltransferase 2 (ACAT2) inhibitors: part 1 (2013), Bioorg. Med. Chem. Lett., 23, 1285-1287.
[Ohtawa 2013b] Ohtawa, M.; Yamazaki, H.; Matsuda, D.; Ohshiro, T.; Rudel, L.L.; Omura, S.; Tomoda, H.; Nagamitsu, T. Synthesis and structure-activity relationship of pyripyropene A derivatives as potent and selective acyl-CoA:cholesterol acyltransferase 2 (ACAT2) inhibitors: part 2 (2013), Bioorg. Med. Chem. Lett., 23, 2659-2662.
[Ohtawa 2013c] Ohtawa, M.; Yamazaki, H.; Ohte, S.; Matsuda, D.; Ohshiro, T.; Rudel, L.L.; Omura, S.; Tomoda, H.; Nagamitsu, T. Synthesis and structure-activity relationship of pyripyropene A derivatives as potent and selective acyl-CoA:cholesterol acyltransferase 2 (ACAT2) inhibitors: part 3 (2013), Bioorg. Med. Chem. Lett., 23, 3798-3801.
[Ohshiro 2018] Ohshiro, T.; Seki, R.; Fukuda, T.; Uchida, R.; Tomoda, H. Celludinones, new inhibitors of sterol O-acyltransferase, produced by Talaromyces cellulolyticus BF-0307 (2018), J. Antibiot., 71, 1000-1007 .